Ligand: VER-246608
Type: synthetic organic

Targets:
pyruvate dehydrogenase kinase 1 [PDK1] (inhibitor, inhibition, family selective; pIC50 7.5; human; PMID 25404640)
pyruvate dehydrogenase kinase 2 [PDK2] (inhibitor, inhibition, family selective; pIC50 7.1; human; PMID 25404640)
pyruvate dehydrogenase kinase 3 [PDK3] (inhibitor, inhibition, family selective; pIC50 7.4; human; PMID 25404640)
pyruvate dehydrogenase kinase 4 [PDK4] (inhibitor, inhibition, family selective; pIC50 7.0; human; PMID 25404640)